MNXR106631: phosphoenolpyruvate 2,3-phosphonomutase

Reaction: 3-phosphonopyruvate (MNXM1215) = H(+) (MNXM1) + phosphoenolpyruvate (MNXM73)
Mass and charge balanced.
EC numbers: 5.4.2.9 (phosphoenolpyruvate mutase)

The same reaction in each source database:
- KEGG R00661 (phosphoenolpyruvate 2,3-phosphonomutase): Phosphoenolpyruvate <=> 3-Phosphonopyruvate
- MetaCyc PHOSPHOENOLPYRUVATE-MUTASE-RXN: H+ + phosphoenolpyruvate <=> 3-phosphonopyruvate
- Rhea 17013: phosphoenolpyruvate + H(+) = 3-phosphonopyruvate
- ModelSEED rxn00462 (phosphoenolpyruvate 2,3-phosphonomutase; PEP phosphomutase; PEPPM; Phosphoenolpyruvate 2,3-phosphonomutase; R00661; phosphoenolpyruvate mutase; phosphoenolpyruvate phosphomutase; phosphoenolpyruvate-phosphonopyruvate phosphomutase): Phosphoenolpyruvate + H+ = 3-Phosphonopyruvate
